B4galt6 (MGI:MGI:1928380)
Organism: Mus musculus
Type: Gene Ontology causal activity model

Annotated activities:
- B4galt6 has galactosyltransferase activity [PMID 9593693]
- B4galt6 acts causally upstream of or within sphingolipid biosynthetic process [PMID 9593693]